KIF20A: pathway-derived functional interactions
Reactome functional interaction network. Organism: Homo sapiens.

KIF20A acts on [activation] AURKB, BIRC5, CDCA8, INCENP, PRC1.
KIF20A acts on and is acted on by [activation, catalysis, same complex, shared input] PLK1.